MNXR177300: RXN-8727.c

Reaction: 4-O-digalloyl-1,2,3,6-tetra-O-beta-D-galloylglucose + 1-O-galloyl-beta-D-glucose = beta-D-glucose + 2,4-O-digalloyl-1,3,6-tri-O-beta-D-galloylglucose
Mass and charge balanced.
Compounds:
- 4-O-digalloyl-1,2,3,6-tetra-O-beta-D-galloylglucose (MNXM10230; metacycM:CPD-8952), C48H36O30, charge 0, SMILES O=C(OC[C@H]1O[C@@H](OC(=O)C2=CC(O)=C(O)C(O)=C2)[C@H](OC(=O)C2=CC(O)=C(O)C(O)=C2)[C@@H](OC(=O)C2=CC(O)=C(O)C(O)=C2)[C@@H]1OC(=O)C1=CC(O)=C(O)C(OC(=O)C2=CC(O)=C(O)C(O)=C2)=C1)C1=CC(O)=C(O)C(O)=C1
- 1-O-galloyl-beta-D-glucose (MNXM726679; chebi:15834), C13H16O10, charge 0, SMILES O=C(O[C@@H]1O[C@H](CO)[C@@H](O)[C@H](O)[C@H]1O)C1=CC(O)=C(O)C(O)=C1
- beta-D-glucose (MNXM1364060; chebi:15903), C6H12O6, charge 0, SMILES OC[C@H]1O[C@@H](O)[C@H](O)[C@@H](O)[C@@H]1O
- 2,4-O-digalloyl-1,3,6-tri-O-beta-D-galloylglucose (MNXM9767; metacycM:CPD-8956), C55H40O34, charge 0, SMILES O=C(OC[C@H]1O[C@@H](OC(=O)C2=CC(O)=C(O)C(O)=C2)[C@H](OC(=O)C2=CC(O)=C(O)C(OC(=O)C3=CC(O)=C(O)C(O)=C3)=C2)[C@@H](OC(=O)C2=CC(O)=C(O)C(O)=C2)[C@@H]1OC(=O)C1=CC(O)=C(O)C(OC(=O)C2=CC(O)=C(O)C(O)=C2)=C1)C1=CC(O)=C(O)C(O)=C1
EC numbers: 2.3.1.-

The same reaction in each source database:
- ModelSEED rxn25112 (RXN-8727.c): beta-Glucogallin + 4-O-digalloyl-1,2,3,6-tetra-O-beta-D-galloylglucose = beta-D-Glucose + 2,4-O-digalloyl-1,3,6-tri-O-beta-D-galloylglucose
